Candidate Homo sapiens genes, from OCR of the figure and alias matching: NLRP3, SMAD3, IL18, IL1B, NGF
Candidate Mus musculus genes, from OCR of the figure and alias matching: Nlrp3, Smad3, Il18, Il1b, Ngf

Caption: The underlying mechanism of AF caused by TMAO. Created by ScienceSlides Software and Microsoft Office PowerPoint Software. Elevated plasma TMAO levels can promote AF in different ways. Firstly, activating NLRP3 inflammatory bodies and the NF-κ B pathway leads to the release of inflammatory factors and further promotes NGF expression. Both inflammatory factors and NGF can stimulate atrial plexus and induce AF. On the other hand, TMAO can activate the TGF-β1/Smad3 signaling pathway, and the activated inflammatory factors further promote myocardial fibrosis and induce arrhythmia.
Paper: The Gut Microbial-Derived Metabolite Trimethylamine N-Oxide and Atrial Fibrillation: Relationships, Mechanisms, and Therapeutic Strategies. Rui Huang, et al. Clin Interv Aging. 2021;16:1975-1986. PMC8643130, F2
Pathway figure: Gut Microbial-Derived Metabolite Trimethylamine N-Oxide and Atrial Fibrillation: Relationships, Mechanisms, and Therapeutic Strategies
